UMP biosynthesis via salvage pathway in Mycoplasmopsis agalactiae (strain NCTC 10123 / CIP 59.7 / PG2) (Mycoplasma agalactiae)

Class: Pyrimidine metabolism

Sub-pathway: UMP from uracil
Step 1 of 1: Uracil phosphoribosyltransferase, gene upp (MAG3660), UniProt A5IYF5, EC 2.4.2.9
  UMP + diphosphate = 5-phospho-alpha-D-ribose 1-diphosphate + uracil [RHEA:13017]
  Cofactors: Mg(2+)
  Regulation: Allosterically activated by GTP.
  Evidence for the pathway: by sequence model
